PMID:28598420_LN_enabled by Tespa1 Mmus
GO-CAM causal activity model. Organism: Homo sapiens, Mus musculus.
Gene products: Fyn, ITPR1, ITPR2, ITPR3, PLCG1, Tespa1

Activities:
1. phospholipase binding, enabled by Tespa1 [PMID 28598420]
   part of: intracellular protein localization (input PLCG1) [PMID 28598420]

2. activity of Tespa1 [PMID 28598420]
   is causally upstream of regulation of T cell receptor signaling pathway [PMID 28598420]

3. activity of Tespa1 [PMID 28598420]
   is causally upstream of T cell differentiation in thymus [PMID 28598420]

4. activity of Tespa1 [PMID 28598420]
   is causally upstream of or within TCR signalosome assembly [PMID 28598420]

5. activity of ITPR1 [PMID 28598420]
   is causally upstream of or within regulation of calcium-mediated signaling [PMID 28598420]

6. protein tyrosine kinase activity, enabled by Fyn [PMID 28598420]
   part of: peptidyl-tyrosine phosphorylation (input ITPR1) [PMID 28598420]

7. protein binding, enabled by Tespa1 [PMID 28598420]

8. protein binding, enabled by ITPR1 [PMID 28598420]

9. protein binding, enabled by ITPR2 [PMID 28598420]

10. protein binding, enabled by ITPR3 [PMID 28598420]

11. protein binding, enabled by PLCG1 [PMID 28598420]
Other statements:
- ITPR1 (located in endoplasmic reticulum) [PMID 28598420]
- ITPR1 (part of TCR signalosome) [PMID 28598420]
- T cell differentiation in thymus
- TCR signalosome (made of Tespa1) [PMID 28598420]
- Tespa1
- Tespa1 (part of TCR signalosome) [PMID 28598420]
- molecular_function
- regulation of T cell receptor signaling pathway